Organism: Bacillus cereus (strain 03BB102)

Sub-pathway: heme A from heme O
Step 1 of 1: Heme A synthase, gene ctaA (BCA_4051), UniProt C1EPW0, EC 1.17.99.9
  Fe(II)-heme o + 2 A + H2O => Fe(II)-heme a + 2 AH2 [RHEA:63388]
  Cofactors: heme b
  Location: Cell membrane; Multi-pass membrane protein
  Function: Catalyzes the conversion of heme O to heme A by two successive hydroxylations of the methyl group at C8. The first hydroxylation forms heme I, the second hydroxylation results in an unstable dihydroxymethyl group, which spontaneously dehydrates, resulting in the formyl group of heme A.
  Evidence for the pathway: by sequence model

Pathway: heme A biosynthesis (porphyrin-containing compound metabolism) in Bacillus cereus (strain 03BB102).
